Organism: Streptococcus uberis (strain ATCC BAA-854 / 0140J)

Sub-pathway: malonyl-CoA from acetyl-CoA
Step 1 of 1: Acetyl-coenzyme A carboxylase carboxyl transferase subunit alpha, gene accA (SUB1490), UniProt B9DVD9, EC 2.1.3.15
  N(6)-carboxybiotinyl-L-lysyl-[protein] + acetyl-CoA = N(6)-biotinyl-L-lysyl-[protein] + malonyl-CoA [RHEA:54728]
  Location: Cytoplasm
  Function: Component of the acetyl coenzyme A carboxylase (ACC) complex. First, biotin carboxylase catalyzes the carboxylation of biotin on its carrier protein (BCCP) and then the CO(2) group is transferred by the carboxyltransferase to acetyl-CoA to form malonyl-CoA.
  Evidence for the pathway: by sequence model

Pathway: malonyl-CoA biosynthesis (lipid metabolism) in Streptococcus uberis (strain ATCC BAA-854 / 0140J).
